BMPR1A: pathway-derived functional interactions
Reactome functional interaction network. Organism: Homo sapiens.

BMPR1A acts on [activation, same complex, shared input] SMAD1, SMAD5, SMAD9.
BMPR1A acts on [activation] TAB1, TAB2.
BMPR1A acts on and is inhibited (-) by [activation, inhibition, same complex, shared input] SMAD6.
BMPR1A acts on and is inhibited (-) by [activation, inhibition] MAP3K7.
BMPR1A is acted on by [expression control] E2F1, ZNF263.
BMPR1A is functionally linked, without direction, to [same complex, shared input] ACVR2B, BAMBI, BMP2, BMP4, BMP6, BMP7, BMPR2, FST, HJV, PPP1CA, PPP1R15A, RGMA, RGMB, SMAD7, SMURF1, SMURF2, XIAP, ZFYVE16.
BMPR1A is functionally linked, without direction, to [shared input] AHSG, CER1, CHRD, CHRDL1, GREM1, NOG, SOSTDC1.
BMPR1A is inhibited by (-) [inhibition, same complex, shared input] ACVR2A.
BMPR1A is inhibited by (-) [inhibition] INHA, INHBA, TGFBR3.